Glutamine metabolism involves anaplerosis (entry into the TCA cycle) and cataplerosis (removal as malate)
Investigating hypoxia-inducible factor signaling in cancer: Mechanisms, clinical implications, targeted therapeutic strategies, and resistance. Abdul Halim Shaikat, et al. Cancer Pathog Ther. 2026 May;4(3). PMC12925099, F4

Glutamine metabolism involves anaplerosis (entry into the TCA cycle) and cataplerosis (removal as malate). Malate is converted to OAA and then to PEP via PEPCK. PEP turns into pyruvate, entering the TCA cycle as acetyl-CoA or converting to alanine. Glyceroneogenesis forms 3-Glycerol-P for triglyceride synthesis, balancing OAA entry and intermediate removal. DHAP is reduced to 3-Glycerol-P, providing the glycerol backbone for new triglycerides. Solid arrows indicate anaplerosis pathways; red arrows show glyceroneogenesis pathways; dotted arrow represents mitochondrial cataplerosis. 3FA: 3 Fatty acids; 3-Glycerol-P: l-glycerol-3-phosphate; CoA: Coenzyme A; DHAP: Dihydroxyacetone phosphate; GDP: Guanosine diphosphate; GTP: Guanosine triphosphate; NAD: Nicotinamide adenine dinucleotide (oxidized form); NADH: Nicotinamide adenine dinucleotide (reduced form); OAA: Oxaloacetate; PEP: Phosphoenolpyruvate; PEPCK: Phosphoenolpyruvate carboxykinase; TCA: Tricarboxylic acid
